# xanthine,2-oxoglutarate:oxygen oxidoreductase
KEGG reaction R10920

Equation
Xanthine + 2-Oxoglutarate + Oxygen <=> Urate + Succinate + CO2

Compounds
Oxygen (C00007, O2)
CO2 (C00011, CO2)
2-Oxoglutarate (C00026, C5H6O5)
Succinate (C00042, C4H6O4)
Urate (C00366, C5H4N4O3)
Xanthine (C00385, C5H4N4O2)

Substrate-product pairs
Urate / Xanthine (RC00143)

Enzymes
xanthine dioxygenase (EC 1.14.11.48)

Cross-references
RHEA: 43123
